Regulon: NrtR regulon
Species: Lactobacillus rhamnosus GG
Database: RegPrecise 3
Biological process: NAD biosynthesis
Effector: Adenosine diphosphate ribose
Regulator family: NrtR
Regulator locus tag: LGG_02763
Regulog: NrtR - Lactobacillaceae
Regulator type: Transcription factor
Size: 2 genes in 1 operons
Method: comparative genomics reconstruction; positions are relative to the first gene's start codon

Regulated operons:
- pncA-pncB. Site: TTTAAGTAAATTTTACTTTAA at -41 (score 6.5). Genes: pncA (LGG_02764): Nicotinamidase (EC 3.5.1.19); pncB (LGG_02765): Nicotinate phosphoribosyltransferase (EC 2.4.2.11).
